Methylthiolation: reactions of human microbiome metabolites

Source: MiMeDB, the Microbial Metabolites Database

Reactions (main precursor => main product):
S-Adenosylmethionine => 5'-Deoxyadenosine; enzyme: Probable threonylcarbamoyladenosine tRNA methylthiotransferase; found in 12 microbes, among them Methanothermobacter thermautotrophicus, Archaeoglobus fulgidus, Pyrococcus horikoshii, Methanocaldococcus jannaschii, Pyrococcus abyssi, Aquifex aeolicus, Treponema pallidum, Bacillus subtilis, Mycoplasma iowae, Thermotoga maritima, Chlamydia pneumoniae, Rickettsia prowazekii; source RHEA
S-Adenosylmethionine => 5'-Deoxyadenosine; enzyme: Ribosomal protein S12 methylthiotransferase RimO; found in 412 microbes, among them Burkholderia cenocepacia, Aeromonas hydrophila, Shewanella sp. ANA-3, Magnetococcus marinus, Syntrophobacter fumaroxidans, Acidothermus cellulolyticus, Gramella forsetii, Clostridium novyi, Francisella tularensis, Campylobacter fetus, Escherichia coli, Pelobacter carbinolicus, Paracoccus denitrificans, Chlorobium phaeobacteroides, Azoarcus sp. BH72, Shewanella sp. W3-18-1, Shewanella amazonensis, Nocardioides sp. JS614, Acidovorax citrulli, Marinobacter nauticus, Burkholderia mallei, Desulfovibrio vulgaris, Polaromonas naphthalenivorans, Campylobacter jejuni, Acidovorax sp. JS42, Verminephrobacter eiseniae, Prochlorococcus marinus, Methylibium petroleiphilum, Shewanella baltica, Clostridium thermocellum, Acinetobacter baumannii, Actinobacillus pleuropneumoniae, Burkholderia pseudomallei, Rhodobacter sphaeroides, Saccharopolyspora erythraea, Herminiimonas arsenicoxydans, Desulfotomaculum reducens, Burkholderia vietnamiensis, Chlorobium phaeovibrioides, Aeromonas salmonicida, Polynucleobacter necessarius, Stutzerimonas stutzeri, Salinispora tropica, Caldicellulosiruptor saccharolyticus, mendocina, Shewanella putrefaciens, Bradyrhizobium sp. ORS278, Pelotomaculum thermopropionicum, Bradyrhizobium sp. BTAi1, Vibrio cholerae, Flavobacterium johnsoniae, Geobacter uraniireducens, Synechococcus sp. WH 7803, Synechococcus sp. RCC307, Clostridium botulinum, Legionella pneumophila, Thermotoga petrophila, Clostridium kluyveri, Roseiflexus sp. RS-1, Sphingomonas wittichii, Brucella ovis, Pseudomonas putida, Psychrobacter sp. PRwf-1, Flavobacterium psychrophilum, Bacteroides vulgatus, Parabacteroides distasonis, Thermosipho melanesiensis, beijerinckii, Nitratiruptor sp. SB155-2, Sulfurovum sp. NBC37-1, Janthinobacterium sp. Marseille, Klebsiella pneumoniae, Alkaliphilus metalliredigens, Pseudomonas aeruginosa, Actinobacillus succinogenes, Kineococcus radiotolerans, Ochrobactrum anthropi, Anaeromyxobacter sp. Fw109-5, Fervidobacterium nodosum, Campylobacter hominis, Xanthobacter autotrophicus, Cronobacter sakazakii, Roseiflexus castenholzii, Campylobacter concisus, Citrobacter koseri, Arcobacter butzleri, Thermotoga lettingae, Azorhizobium caulinodans, Dinoroseobacter shibae, Salinispora arenicola, Alkaliphilus oremlandii, Desulfococcus oleovorans, Burkholderia multivorans, Herpetosiphon aurantiacus, Petrotoga mobilis, Delftia acidovorans, Sorangium cellulosum, Bordetella petrii, Bartonella tribocorum, Lachnoclostridium phytofermentans, Brucella canis, Salmonella enterica, Methylobacterium extorquens, Chloroflexus aurantiacus, Brucella suis, Acaryochloris marina, Microcystis aeruginosa, Thermoanaerobacter sp. X514, Thermoanaerobacter pseudethanolicus, Xanthomonas campestris, Leptospira biflexa, Heliobacterium modesticaldum, Francisella philomiragia, Methylobacterium sp. 4-46, Haemophilus somnus, Candidatus Endomicrobium trichonymphae, Candidatus Desulforudis audaxviator, Thermotoga sp. RQ2, Methylobacterium radiotolerans, Streptomyces griseus, Cyanothece sp. ATCC 51142, Synechococcus sp. PCC 7002, Leptothrix cholodnii, Burkholderia ambifaria, Methylobacterium populi, Opitutus terrae, Natranaerobius thermophilus, Stenotrophomonas maltophilia, Beijerinckia indica, Nostoc punctiforme, Burkholderia phymatum, Elusimicrobium minutum, Porphyromonas gingivalis, Brucella abortus, Xanthomonas oryzae, Burkholderia phytofirmans, Shigella boydii, Ralstonia pickettii, Akkermansia muciniphila; source RHEA